TYRO3 signaling pathway
TYRO3: A potential therapeutic target in cancer. Pei-Ling Hsu, et al. Exp Biol Med (Maywood). 2019 Feb;244(2):83-99. PMC6405828, F2

Schematic representation of TYRO3 signaling pathway. TYRO3 has been reported to mediate numerous cellular activities, including platelet aggregation, cell growth, invasion, cell proliferation, migration, immunosupression, cell transformation, and anti-apoptosis. Molecules in orange have been shown to associate with TYROS through either a direct or indirect interaction. (A color version of this figure is available in the online journal.)

Automatic matches of the figure's words to Homo sapiens gene names (unchecked): TYRO3, CCND1, XIAP
